A KEGG ortholog group

[Pathways]
* Cell adhesion molecules (map04514)
* Cytoskeleton in muscle cells (map04820)

[Diseases]
* Vitreoretinal degeneration (H00805)
* Wagner syndrome (H02073)

[Functional classification]
* KEGG Orthology (KO) > Brite Hierarchies > Protein families: signaling and cellular processes > Proteoglycans
* KEGG Orthology (KO) > Brite Hierarchies > Protein families: signaling and cellular processes > Glycosaminoglycan binding proteins
* KEGG Orthology (KO) > Brite Hierarchies > Protein families: signaling and cellular processes > Lectins
* Proteoglycans > Extracellular matrix (ECM) proteoglycans > Aggrecan / versican family
* Glycosaminoglycan binding proteins > Hyaluronan > Extracellular matrix or blood plasma proteins
* Lectins > C-Type lectins > Lecticans

The ortholog described above: versican core protein
KEGG ortholog K06793
Symbol: VCAN, CSPG2

[Genes in model organisms]
* Homo sapiens (human): VCAN
* Mus musculus (house mouse): Vcan
* Rattus norvegicus (rat): Vcan

[References]
* Foulcer SJ et al. Determinants of versican-V1 proteoglycan processing by the metalloproteinase ADAMTS5. J Biol Chem 289:27859-73 (2014) doi:10.1074/jbc.M114.573287
